# Glycosyl hydrolase 38
Organism: Homo sapiens
Source: UniProt family, family

Members (5):
MAN2A1, MAN2A2, MAN2B1, MAN2B2, MAN2C1